LINGO4 (Homo sapiens): relations recorded in Comparative Toxicogenomics Database
Pathway Commons computed the links between genes from records about chemicals. Many just mean that two genes share a chemical or a treatment in the cited papers.

LINGO4 is affected by CGP 52608 [PMID 28238834]; Lasiocarpine [PMID 32234424]; N-Nitrosopyrrolidine [PMID 32234424]; O-methyleugenol [PMID 32234424]; Rosiglitazone [PMID 25572481]; benzo[a]pyrene [PMID 27901495, 32234424]; leflunomide [PMID 28988120]; valproic acid [PMID 29154799].
LINGO4 is in a complex with RORA.